Boldenone (INN)
KEGG drug D07536

Properties:
* Formula: C19H26O2
* Exact mass: 286.1933
* Mol weight: 286.41

Efficacy:
* Anabolic, Androgen receptor agonist

Targets:
* NR3C4 (AR)

Class:
* Hormonal agent
* DG01590  Androgen receptor agonist
* DG01605  Anabolic steroid

Classification:
* Drug groups > Hormonal agent > DG01590  Androgen receptor agonist > DG01605  Anabolic steroid > DG01275  Boldenone
* Target-based classification of drugs > Nuclear receptors > Estrogen like receptors > 3-Ketosteroid receptor > NR3C4 (AR)

Comment:
* Same as: C14502
* Chemical structure group: DG01275

Cross-references:
* CAS: 846-48-0
* PubChem: 51091859
* ChEBI: 34584
* LigandBox: D07536
* J-GLOBAL: J7.137D
